Amide Moieties Modulate the Antimicrobial Activities of Conjugated Oligoelectrolytes against Gram‐negative Bacteria
Amide Moieties Modulate the Antimicrobial Activities of Conjugated Oligoelectrolytes against Gram‐negative Bacteria. Jakkarin Limwongyut, et al. ChemistryOpen. 2022 Feb;11(2):e202100260. PMC8822875, SF2

Synthesis pathway of amide‐containing COEs from COE2−3I−C3. Reaction conditions: (i) excess NH(CH3)2, THF, rt, 48 h; (ii) R−NH2 (0.91 equiv.), K2CO3 (1.1 equiv.), DCM, −5 °C to rt, 3 h; (iii) DMF, 55 °C, 48 h.
